Rps5 (MGI:MGI:1097682)
GO-CAM causal activity model. Organism: Mus musculus.

Other statements:
- Rps5 (part of ribonucleoprotein complex) [sequence orthology: PMID 18809582]